Pathway figure: Identification of Therapeutic Targets for Amyotrophic Lateral Sclerosis Using PandaOmics – An AI-Enabled Biological Target Discovery Platform
Paper: Identification of Therapeutic Targets for Amyotrophic Lateral Sclerosis Using PandaOmics – An AI-Enabled Biological Target Discovery Platform. Frank W. Pun, et al. Front Aging Neurosci. 2022;14:914017. PMC9273868, F5
Text mining of the figure suggests these Homo sapiens genes: DAXX, P2RY14, PTPRC, NR3C1, HK1, G6PD, KCNB2, MAP2K7, KCNS3, TRAF2, ADRA2B, PPP3CB, STUB1, SOD1, VCP

Caption: Proposed targets in ALS-associated pathways. Several proposed targets, labeled in green, were presented in pathways related to ALS pathogenesis, including neuronal cell death, oxidative stress, neuroinflammation, and proteostasis dysfunction. Information of associated networks was retrieved from KEGG ALS pathway (map05014), Protein processing in endoplasmic reticulum (map04141), T cell receptor signaling pathway (map04660), Ubiquitin mediated proteolysis (map04120), and Pentose phosphate pathway (map00030).
